Biosynthesis of capsular polysaccharide in Pasteurella multocida

Organism: Pasteurella multocida (NCBI taxon 747)
Biosynthetic class: saccharide
Locus: AF302467.1
Annotation: completeness unknown, quality questionable.

Compounds
capsular polysaccharide

Genes, in cluster order
phyA (AAK17919.1; 117 aa, - strand): PhyA. predicted role: biosynthetic, additional; domains Capsule_synth
fcbE (AAK17920.1; 622 aa, + strand): FcbE
fcbD (AAK17921.1; 965 aa, + strand): glycosyltransferase FcbD. predicted role: biosynthetic, additional; domains Glycos_transf_2
fcbC (AAK17922.1; 390 aa, + strand): UDP-glucose dehydrogenase FcbC. predicted role: biosynthetic, additional
fcbB (AAK17923.1; 477 aa, + strand): glycosyltransferase FcbB. predicted role: biosynthetic, additional; domains Glycos_transf_2
hexD (AAK17924.1; 225 aa, + strand): HexD. predicted role: transport; domains Poly_export

References: PMID 11230405